E3 ubiquitin-protein ligase FANCL (gene FANCL, UniProt Q9NW38, HMDBP09291, locus 2p16.1); also called FAAP43, Fanconi anemia group L protein, Fanconi anemia-associated polypeptide of 43 kDa

Organism: Homo sapiens
Type: enzyme
EC: 2.3.2.27
Location: Nucleus; Cytoplasm
General function: Involved in protein binding
Specific function: Ubiquitin ligase protein that mediates ubiquitination of FANCD2, a key step in the DNA damage pathway. May be required for proper primordial germ cell proliferation in the embryonic stage, whereas it is probably not needed for spermatogonial proliferation after birth
Domains: WD-3 (PF09765)

Associated metabolites
Adenosine monophosphate; Pyrophosphate; Adenosine triphosphate; Phosphate

Gene Ontology
Function: cation binding; protein binding; ion binding; metal ion binding; binding; transition metal ion binding; zinc ion binding

References
PMID 14702039, PMID 15815621, PMID 15489334, PMID 12973351, PMID 12724401, PMID 15502827, PMID 16116422